Pulsatilla saponin D
Homo sapiens, Comparative Toxicogenomics Database, MeSH C000601508

Pulsatilla saponin D results in increased expression of protein:
- ATF3, BAX, CDKN1A (PMID 39954838)

Pulsatilla saponin D results in increased cleavage of protein:
- CASP3, CASP9 (PMID 39954838)

Pulsatilla saponin D results in decreased expression of protein:
- CCND1, CDK2 (PMID 39954838)

Pulsatilla saponin D results in increased phosphorylation of protein:
- MAPK8 (PMID 39954838)

Interactions in context:
- ATF3 protein affects the reaction [Pulsatilla saponin D results in increased cleavage of CASP3 protein] (PMID 39954838)
- pyrazolanthrone inhibits the reaction [Pulsatilla saponin D results in increased cleavage of CASP3 protein] (PMID 39954838)
- Pulsatilla saponin D results in increased expression of and results in increased phosphorylation of JUN protein (PMID 39954838)
- pyrazolanthrone inhibits the reaction [Pulsatilla saponin D results in increased phosphorylation of JUN protein] (PMID 39954838)
- pyrazolanthrone inhibits the reaction [Pulsatilla saponin D results in increased phosphorylation of MAPK8 protein] (PMID 39954838)

Effects on cell and tissue processes:
- ATF3 protein affects the reaction [Pulsatilla saponin D results in increased apoptotic process], in Bone and Bones, Cell Line, Tumor (PMID 39954838)
- Pulsatilla saponin D results in increased apoptotic process, in Bone and Bones, Cell Line, Tumor (PMID 39954838)
- Pulsatilla saponin D results in decreased cell chemotaxis, in Bone and Bones, Cell Line, Tumor (PMID 39954838)
- Pulsatilla saponin D results in decreased cell population proliferation, in Bone and Bones, Cell Line, Tumor (PMID 39954838)
- Pulsatilla saponin D results in decreased cellular metabolic process, in Bone and Bones, Cell Line, Tumor (PMID 39954838)
- [Pulsatilla saponin D affects mitotic cell cycle process] which results in increased G0 to G1 transition, in Bone and Bones, Cell Line, Tumor (PMID 39954838)
- [Pulsatilla saponin D affects mitotic cell cycle process] which results in decreased G2/M transition of mitotic cell cycle, in Bone and Bones, Cell Line, Tumor (PMID 39954838)
- [Pulsatilla saponin D affects regulation of mitochondrial membrane potential] which results in increased mitochondrial depolarization, in Bone and Bones, Cell Line, Tumor, Mitochondria (PMID 39954838)
- Pulsatilla saponin D results in increased mitochondrial depolarization, in Bone and Bones, Cell Line, Tumor, Mitochondria (PMID 39954838)
- Pulsatilla saponin D affects mitotic cell cycle process, in Bone and Bones, Cell Line, Tumor (PMID 39954838)
- [Pulsatilla saponin D affects mitotic cell cycle process] which results in decreased mitotic S phase, in Bone and Bones, Cell Line, Tumor (PMID 39954838)
- Pulsatilla saponin D results in increased negative regulation of cell population proliferation, in Macrophages, THP-1 Cells (PMID 34673087)
- Pulsatilla saponin D affects regulation of mitochondrial membrane potential, in Bone and Bones, Cell Line, Tumor, Mitochondria (PMID 39954838)
- Pulsatilla saponin D results in decreased wound healing, spreading of cells, in Bone and Bones, Cell Line, Tumor (PMID 39954838)
